Pathway figure: MTOR pathway as a central signaling pathway causing malformations of cortical development and epilepsy
Paper: Genetic Animal Models of Malformations of Cortical Development and Epilepsy. Michael Wong, et al. J Neurosci Methods. ;260:73-82. PMC4618289, Figure 1
Automatic matches of the figure's words to Homo sapiens gene names (unchecked): PTEN, TSC1, TSC2, RHEB, NPRL2, NPRL3

Caption: The mTOR pathway as a central signaling pathway causing malformations of cortical development and epilepsy. The mTOR pathway involves two complexes, the rapamycin-sensitive, mTORC1, and the relatively rapamycin-insensitive, mTORC2 (not shown), is regulated by a number of upstream signaling pathways, and controls many important downstream functions, including cell growth and proliferation. Genetic mutations in different components of the mTOR pathway have been identified that cause abnormal activation of mTORC1 and may lead to various malformations of cortical development and epilepsy syndromes involving increased cell growth and proliferation (blue). Inhibition of mTORC1 by rapamycin or other mTORC1 inhibitors may represent a rational therapy for epilepsy and malformations of cortical development due to abnormal mTOR pathway activation. AMPK - 5' adenosine monophosphate-activated protein kinase; DEPDC5 - Dishevelled, Egl-10 and Pleckstrin domain-containing protein 5; FCD - focal cortical dysplasia; MCD - malformation of cortical development; FFEVF - familial focal epilepsy with variable foci; GATOR1 - GTPase-activating protein activity towards Rags; mTORC1 - mammalian target of rapamycin complex 1; NPRL2 - nitrogen permease regulator 2-like protein; NPRL3 - nitrogen permease regulator 3-like protein; PI3K - phosphoinositide-3 kinase; PMSE - polyhydramnios, megalencephaly, symptomatic epilepsy; PTEN - phosphatase and tensin homolog on chromosome 10; Rheb - Ras homolog enriched in brain; STRADα - STE20-related kinase adapter alpha; TSC1 - tuberous sclerosis complex 1 protein; TSC2 - tuberous sclerosis complex 2 protein.
